Caption: Schematic diagrams summarizing presumed cerebrocortical tachykininergic circuits and their ischemia-induced alterations in relation to inhibitory GABAergic and excitatory glutamatergic pathways. GABAergic interneurons and glutamatergic pyramidal cells are depicted as large circles andtriangles, respectively. Inhibitory and excitatory terminals are symbolized as small filled circles andtriangles, respectively. Cortical laminae are symbolized by Roman numerals. Symbols and principles of cortical circuits were adopted from .A, Tachykininergic circuits at the early stage (6 hr) after focal ischemia that are not altered and correspond to control conditions. SP synthesis is restricted to NK1-negative GABAergic interneurons. SPergic/GABAergic interneurons project to non-SPergic/GABAergic interneurons and pyramidal cells (1,2). SP released from these GABAergic interneurons is likely to act on somatodendritic NK1 receptors (1) and, hypothetically, on NK1 receptors presynaptic (2) to pyramidal cells. This may result in increased release of GABA and, thus, facilitation of GABAergic inhibition of pyramidal neurons. NKB is synthesized in SP-negative GABAergic interneurons, and NK3 is synthesized in pyramidal cells of lamina V. NKB is proposed to be an excitatory cotransmitter in local GABAergic circuits with synaptic input to NK3-expressing pyramidal cells (3).B, Tachykininergic circuit alterations at 2 d after ischemia and their functional implications. SP expression is increased in GABAergic interneurons. Enhanced neurotransmission of SP at their projection sites (1 + 2) may result in a reinforcement of the presumed NK1-mediated facilitation of GABAergic inhibition of pyramidal neurons. The increased synthesis of NK1 in GABAergic interneurons may compensate for presumed NK1 receptor desensitization. SP is de novo synthesized in pyramidal cells of laminae II–V, and NK1 synthesis is induced in pyramidal cells of laminae II–III with a possible NK1 and SP coinduction. Thus, SP released as an excitatory cotransmitter from glutamatergic pyramidal neurons may have dual functions, both to contribute to the activation of the GABAergic inhibitory pathway (4) and to stimulate the glutamatergic excitatory pathway via activation of pyramidal NK1 heteroreceptors (5) or autoreceptors (6). Furthermore, the de novo-expressed NK1 receptors of pyramidal glutamatergic neurons are likely targets of SP released from GABAergic interneurons (7). NKB synthesis in SP-negative GABAergic interneurons is enhanced and possibly paralleled by increased NKB release at NK3-positive pyramidal cells (3). This is presumed to add to the activation of the glutamatergic excitatory pathway.C, Tachykininergic circuitry alterations and partial normalizations at 7 d after ischemia. Increases in SP and NK1 expression seen at 2 d in both GABAergic and glutamatergic pathways are no longer present (A). In contrast, the synthesis of NKB in GABAergic interneurons remains increased at approximately the same level seen after 2 d. The decrease of NK3 seen in pyramidal neurons at 2 d is almost normalized to levels seen in controls. Thus, functional alterations at 7 d after ischemia are limited to the NKB/NK3-mediated influence on excitatory glutamatergic neurotransmission of pyramidal neurons.
Paper: Adaptive Plasticity in Tachykinin and Tachykinin Receptor Expression after Focal Cerebral Ischemia Is Differentially Linked to GABAergic and Glutamatergic Cerebrocortical Circuits and Cerebrovenular Endothelium. Ralf K. Stumm, et al. J Neurosci. 2001 Feb 1;21(3):798-811. PMC6762313, F12
Pathway figure: Schematic diagrams summarizing presumed cerebrocortical tachykininergic circuits and their ischemia-induced alterations in relation to inhibitory GABAergic and excitatory glutamatergic pathways
